Overview of the DSB repair mechanisms
Role of the Mre11 Complex in Preserving Genome Integrity. Julyun Oh, et al. Genes (Basel). 2018 Dec;9(12):589. PMC6315862, F2

Overview of the DSB repair mechanisms. DSBs are repair by one of two major pathways: non-homologous end joining (NHEJ) or homologous recombination (HR). Classical NHEJ (C-NHEJ) directly re-ligates the two ends together while HR utilizes homologous template and is active in the S and G2 phases of the cell cycle when a sister chromatid is available. RPA initially binds to the 3′ ssDNA overhangs produced by end resection and is then replaced by Rad51 in a reaction requiring the Rad52 or BRCA2 mediator protein. The Rad51-ssDNA complex promotes the homology search and strand invasion, pairing the invading 3′ end with one strand of the donor duplex to template DNA synthesis. Resected intermediates can also be channeled to the MH-mediated end joining (MMEJ) pathway.

Possible Homo sapiens genes, matched automatically to the figure's text: LIG4, EXO1, RAD52
Possible Mus musculus genes, matched automatically to the figure's text: Lig4, Exo1, Rad52
